# RhaR - Thermotogales

Organism: Thermotogales
Source: RegPrecise 3
Regulator type: Transcription factor
Regulation mode: repressor
Genomes: Thermotoga maritima MSB8 (14 genes); Thermotoga neapolitana DSM 4359 (12 genes); Thermotoga petrophila RKU-1 (21 genes); Thermotoga naphthophila RKU-10 (11 genes)
Most common sites: TTGTGATTAATTTATGATAA, TTATCATAAATTAATCACAA, TGTTGATATTATATTGATAA, TATTGATACTATATTGATAG, AGTTGATATCATATTGATAA, TTATGATAAATTTATGATCG

Regulated gene orthologs, most conserved first:
- gusB (putative beta-glucuronidase): 4 of 4 genomes (TM1062, CTN_1505, Tpet_1689, Tnap_1703)
- rhaM2 (L-rhamnose mutarotase, alternative): 4 of 4 genomes (TM1070, CTN_1499, Tpet_1674, Tnap_1697)
- rhaA (Alternative L-rhamnose isomerase (EC 5.3.1.14)): 4 of 4 genomes (TM1071, CTN_1498, Tpet_1673, Tnap_1696)
- rhaD (Rhamnulose-1-phosphate aldolase (EC 4.1.2.19)): 4 of 4 genomes (TM1072, CTN_1497, Tpet_1672, Tnap_1695)
- rhaB (Rhamnulokinase (EC 2.7.1.5)): 4 of 4 genomes (TM1073, CTN_1496, Tpet_1671, Tnap_1694)
- rhaC (glycoside hydrolase family 2 sugar binding): 4 of 4 genomes (TM1074, CTN_1495, Tpet_1670, Tnap_1693)
- rhaR (Predicted regulator of rhamnose utilization, DeoR family): 4 of 4 genomes (TM1069, CTN_1500, Tpet_1675, Tnap_1698)
- rtpE (Predicted rhamnose oligosaccharide ABC transporter, substrate-binding component): 3 of 4 genomes (TM1067, CTN_1502, Tpet_1677)
- TM1061 (putative unsaturated glucuronyl hydrolase): 3 of 4 genomes (TM1061, CTN_1506, Tpet_1690)
- agu4C (Alpha-glucuronidase (EC 3.2.1.139)): 3 of 4 genomes (TM1068, CTN_1501, Tpet_1676)
- rtpF (Predicted rhamnose oligosaccharide ABC transporter, permease component 1): 2 of 4 genomes (TM1066, Tpet_1683)
- rtpG (Predicted rhamnose oligosaccharide ABC transporter, permease component 2): 2 of 4 genomes (TM1065, Tpet_1684)
- rtpK (Predicted rhamnose oligosaccharide ABC transporter, ATP-binding component 2): 2 of 4 genomes (TM1064, Tpet_1685)
- rtpL (Predicted rhamnose oligosaccharide ABC transporter, ATP-binding component 1): 2 of 4 genomes (TM1063, Tpet_1686)
- bglJ (putative beta-glucosidase): 2 of 4 genomes (CTN_1504, Tpet_1688)
- aguE2 (homolog of alpha-1,4-digalacturonate ABC transporter, substrate-binding protein): 1 of 4 genomes (Tpet_1679)
- aguF2 (homolog of alpha-1,4-digalacturonate ABC transporter, permease protein 1): 1 of 4 genomes (Tpet_1680)
- aguG2 (homolog of alpha-1,4-digalacturonate ABC transporter, permease protein 2): 1 of 4 genomes (Tpet_1681)
- ramA (alpha-L-rhamnosidase): 1 of 4 genomes (Tpet_1682)
- Tnap_1699 (predicted rhamnose ABC transporter, ATP-binding protein): 1 of 4 genomes (Tnap_1699)
- Tnap_1700 (predicted rhamnose ABC transporter, permease protein): 1 of 4 genomes (Tnap_1700)
- Tnap_1701 (predicted rhamnose ABC transporter, permease protein): 1 of 4 genomes (Tnap_1701)
- Tnap_1702 (predicted rhamnose ABC transporter, solute-binding protein): 1 of 4 genomes (Tnap_1702)

Biological process: Rhamnose utilization; Rhamnose oligosaccharides utilization
Effector: Rhamnose
Regulator family: DeoR
